# TGFB1 (transforming growth factor beta 1) (part 7 of 8)

Organism: Homo sapiens
Source: CollecTRI2
Regulator class: candidate transcription cofactor
Content: signed links from curated resources and from text mining of abstracts (ExTRI2); counts in brackets are statements of an increase or a decrease

Repressed targets, continued:
- HLA-DRA: ExTRI2 (0 up, 3 down); PMID 8409394, 9013947, 36849929
- HLA-DRB6: ExTRI2; PMID 1511306
- HLX: ExTRI2 (0 up, 2 down); PMID 17505023, 32922661
- HNF4A: ExTRI2 (5 up, 10 down); PMID 22276183, 27041581, 37820926, 15358161, 18774639, 22960426, 34435364, 22241478 and 7 more
- HNRNPA2B1: ExTRI2; PMID 19144047
- HOOK1: ExTRI2; PMID 28718370
- HOXA10: ExTRI2 (0 up, 3 down); PMID 25596622, 37531067
- HOXA4: ExTRI2; PMID 10679930
- HOXA5: ExTRI2; PMID 10679930
- HOXA7: ExTRI2; PMID 16466395
- HOXB5: ExTRI2 (0 up, 4 down); PMID 9575880, 24078914
- HOXB9: ExTRI2 (0 up, 2 down); PMID 25724625
- HP: ExTRI2 (0 up, 6 down); PMID 1280599, 10364455, 1689487
- HPX (hemopexin): ExTRI2 (1 up, 1 down); PMID 1280599, 7505021
- HS3ST1: ExTRI2; PMID 30794825
- HSD17B2: ExTRI2; PMID 23770322
- HSPA1B: ExTRI2 (1 up, 1 down); PMID 11909638, 20513440
- HTATIP2 (HIV-1 Tat interactive protein 2): ExTRI2 (1 up, 3 down); PMID 25544767, 11531160, 24681951
- HTRA3: ExTRI2 (0 up, 2 down); PMID 30940659, 25625847
- ICAM3: ExTRI2; PMID 19278421
- ID2: ExTRI2 (11 up, 22 down); PMID 23320068, 19137015, 34129836, 12598895, 12824180, 27385728, 19022773, 15121845 and 19 more
- ID4 (inhibitor of DNA binding 4): ExTRI2 (1 up, 1 down); PMID 26712606, 25363621, 24949082, 16106424
- IDH1: ExTRI2; PMID 29137396
- IDS: ExTRI2; PMID 21454444, 24343358
- IFIH1: ExTRI2 (2 up, 1 down); PMID 35412608
- IFNA1: ExTRI2 (0 up, 5 down); PMID 20067543, 8624296, 23389942, 26224488, 31511510
- IFNA4: ExTRI2; PMID 26224488
- IFNG: ExTRI2 (27 up, 190 down); PMID 22927667, 9590248, 12438348, 9390197, 26019294, 9551976, 12525871, 15852008 and 155 more
- IFNGR1: ExTRI2 (0 up, 2 down); PMID 29596569, 25827682
- IFNGR2: ExTRI2; PMID 29596569
- IFT88: ExTRI2 (0 up, 6 down); PMID 25828538, 37967351
- IGF2: ExTRI2 (1 up, 9 down); PMID 8396623, 33457451, 21106882, 8645306, 9564836, 8013362, 7512497, 26784546 and 3 more
- IGF2BP3: ExTRI2 (1 up, 2 down); PMID 26201318, 37898647, 25427905
- IGF2R: ExTRI2 (1 up, 1 down); PMID 11086202, 25358730, 22904171
- IGFBP1: ExTRI2 (0 up, 6 down); PMID 15155604, 20885978
- IGFBP4: ExTRI2 (2 up, 6 down); PMID 7689954, 9428810, 21274331, 12817760, 7527411, 10509807, 7512498, 10192430 and 1 more
- IGFBP5: ExTRI2 (5 up, 9 down); PMID 11598109, 9428810, 9843764, 31886201, 7537737, 16311053, 11768110, 7512498 and 3 more
- IGFBP6: ExTRI2 (1 up, 5 down); PMID 9215530, 17601559, 19038247, 7512566
- IGHE: ExTRI2 (2 up, 17 down); PMID 1311647, 1347554, 8391546, 34167193, 1375243, 1373645, 16701141, 7507958 and 13 more
- IGKV4-1: ExTRI2 (2 up, 2 down); PMID 9239722, 28855208, 12456495, 8077694
- IKBKB: ExTRI2; PMID 22610984, 26859364
- IL12A: ExTRI2; PMID 9819674
- IL12B: ExTRI2 (5 up, 22 down); PMID 17924060, 17330136, 9819674, 9665281, 9806041, 11137135, 8864135, 15162832 and 14 more
- IL12RB1: ExTRI2 (2 up, 3 down); PMID 9973527, 25648768, 8977184
- IL12RB2: ExTRI2 (1 up, 8 down); PMID 9973527, 9712029, 32471185, 10880525, 34050263
- IL13RA2: ExTRI2 (0 up, 2 down); PMID 22573806
- IL15: ExTRI2 (1 up, 5 down); PMID 29785126, 29104662, 18231731, 18281888, 16254005, 27081784, 32582853, 14603463
- IL17RA: ExTRI2 (1 up, 1 down); PMID 28217129
- IL17RC: ExTRI2 (1 up, 1 down); PMID 28217129
- IL17RD: ExTRI2; PMID 26950413
- IL18: ExTRI2 (5 up, 6 down); PMID 17330136, 18231731, 12438570, 14570726, 30146893, 19110334, 10716372, 10491005 and 1 more
- IL1B: ExTRI2 (37 up, 34 down); PMID 9058804, 2542408, 12111847, 10076187, 16371439, 30939065, 32442521, 30012670 and 56 more
- IL1R1: ExTRI2 (3 up, 6 down); PMID 33683760, 27473228, 2143773, 30366930, 30737215, 8581744, 19965648, 10643716
- IL2: ExTRI2 (16 up, 51 down); PMID 2871125, 10936508, 10075017, 21862595, 30939065, 22707713, 15821665, 9864299 and 43 more
- IL21: ExTRI2 (2 up, 5 down); PMID 23226194, 20131264, 20042469, 19006694
- IL22: ExTRI2 (5 up, 9 down); PMID 17088898, 16982811, 23226194, 22001828, 19704117, 32451418, 19010461, 33159069 and 5 more
- IL27RA: ExTRI2; PMID 34050263
- IL2RA (interleukin 2 receptor subunit alpha): ExTRI2 (12 up, 18 down); PMID 8419406, 1851793, 2407783, 9200453, 11390478, 11853577, 30842769, 7499843 and 19 more
- IL2RB: ExTRI2 (2 up, 4 down); PMID 16973386, 18214474, 8193369, 36000308, 1380951, 12707339, 2029793
- IL2RG: ExTRI2; PMID 8204874
- IL3: ExTRI2 (0 up, 3 down); PMID 11263341, 16129056, 8409417
- IL31: ExTRI2 (2 up, 1 down); PMID 32673566, 24943220
- IL31RA: ExTRI2 (2 up, 1 down); PMID 18439099, 32365362
- IL34: ExTRI2 (1 up, 5 down); PMID 27865758, 31498070
- IL36A: ExTRI2; PMID 31068441
- IL3RA: ExTRI2; PMID 9702411
- IL4: ExTRI2 (9 up, 20 down); PMID 27015414, 9743616, 18231731, 35982296, 9169066, 8186198, 10224454, 22156591 and 18 more
- IL4R: ExTRI2 (1 up, 1 down); PMID 37369151, 25534817, 28126831
- IL5: ExTRI2 (2 up, 4 down); PMID 8156004, 9169066, 8113672, 29656291, 27081784, 18039529
- IL5RA (interleukin 5 receptor subunit alpha): ExTRI2; PMID 8049355
- IL6R (interleukin 6 receptor): ExTRI2 (4 up, 5 down); PMID 31054955, 28615031, 7505021, 22977658, 11263341, 9625749
- IL7: ExTRI2 (1 up, 6 down); PMID 24739390, 9200446, 10231140, 9758411, 2785567, 29752311
- INS (insulin): ExTRI2 (1 up, 1 down); PMID 19265200, 22290122, 8013761, 31799723, 35163520, 36311488
- INSR (insulin receptor): ExTRI2; PMID 34943951
- IQGAP1: ExTRI2 (1 up, 4 down); PMID 25684348, 35332167, 14580254
- IRAK1: ExTRI2; PMID 21968712
- IRF1: ExTRI2 (0 up, 3 down); PMID 9618305, 14532292, 9731757, 35798734
- IRF4: ExTRI2 (1 up, 1 down); PMID 22078373, 28052118
- IRS1: ExTRI2 (1 up, 4 down); PMID 28414818, 12837295, 23615405, 9572482
- ISG20: ExTRI2 (1 up, 1 down); PMID 29218244, 14645158
- ISLR: ExTRI2; PMID 31221024, 33197448
- ISYNA1: ExTRI2 (2 up, 2 down); PMID 33683760, 12398809, 17960347, 26112417
- ITGA6: ExTRI2 (1 up, 4 down); PMID 11374867, 8895142
- ITGB2: ExTRI2 (0 up, 3 down); PMID 35102142, 7852844, 12707339
- ITGBL1: ExTRI2 (1 up, 1 down); PMID 35584452, 26060017
- ITK: ExTRI2 (1 up, 1 down); PMID 28466868, 22785227
- ITPR1: ExTRI2 (0 up, 7 down); PMID 9169422, 24535220, 18653477, 10997698, 9887080, 12876066
- ITPR2: ExTRI2; PMID 24535220
- ITPR3: ExTRI2; PMID 18653477, 10708959
- JAK1: ExTRI2; PMID 9200453, 32296328
- JAK2: ExTRI2 (2 up, 2 down); PMID 20603212, 22549363, 28478401, 7594607, 9712043
- JUND (JunD proto-oncogene, AP-1 transcription factor subunit): ExTRI2 (3 up, 3 down); PMID 27358408, 21515915, 11854297, 11259398
- KAT2B: ExTRI2; PMID 34576109
- KAT8: ExTRI2; PMID 34285225
- KCNA4: ExTRI2; PMID 22963239
- KCND2: ExTRI2; PMID 16154536, 23393573
- KCNH2: ExTRI2; PMID 28525371
- KCNIP2 (potassium voltage-gated channel interacting protein 2): ExTRI2 (0 up, 2 down); PMID 23393573, 33809104
- KCNJ2: ExTRI2 (1 up, 1 down); PMID 34425102, 24467431
- KCNN3: ExTRI2 (1 up, 1 down); PMID 34794237
- KDM6A: ExTRI2; PMID 35022315
- KDR: ExTRI2 (9 up, 9 down); PMID 21692070, 11098056, 16038269, 15347840, 16944045, 17053163, 25521758, 15016828 and 6 more
- KERA: ExTRI2 (2 up, 6 down); PMID 22025571, 36705297, 26559475, 17251459, 15908433, 24956304
- KHDRBS1 (KH RNA binding domain containing, signal transduction associated 1): ExTRI2 (1 up, 3 down); PMID 34422980, 32632848, 34621173, 35958909
- KHSRP: ExTRI2 (0 up, 3 down); PMID 32813021, 26988989, 27396342, 23395958
- KIR2DL1: ExTRI2; PMID 28184445
- KIT: ExTRI2 (8 up, 33 down); PMID 24068671, 7514900, 7535588, 9625749, 7542059, 18981148, 7687925, 16263412 and 20 more
- KITLG: ExTRI2 (5 up, 6 down); PMID 7535588, 10497307, 27292026, 16129056, 26722450, 28715365, 10467421, 10067879 and 5 more
- KL: ExTRI2 (4 up, 9 down); PMID 28285987, 27951565, 23559584, 22338084, 29085059, 32571212, 35165517, 27760772 and 4 more
- KLF13: ExTRI2 (1 up, 1 down); PMID 37029927
- KLF15: ExTRI2 (0 up, 4 down); PMID 20566642, 37531874, 24356553, 18586263, 26721398
- KLF2: ExTRI2 (3 up, 2 down); PMID 21604321, 32318691, 34192607, 24162775, 34611431
- KLF4: ExTRI2 (12 up, 20 down); PMID 27302923, 33802627, 37905061, 36781680, 25892014, 10954723, 28549095, 31597574 and 18 more
- KLF5: ExTRI2 (3 up, 3 down); PMID 25462562, 28165488, 31053577, 37506140, 30206215, 19056724, 29196238
- KLHL12: ExTRI2 (0 up, 2 down); PMID 29472636
- KLRB1: ExTRI2 (0 up, 2 down); PMID 35039463, 25382546
- KLRG1: ExTRI2 (0 up, 3 down); PMID 26014037, 35942952
- KLRK1: ExTRI2 (6 up, 56 down); PMID 28318408, 31145286, 15492287, 21816829, 17070508, 27130956, 23020627, 17100888 and 30 more
- KMT2D: ExTRI2; PMID 37140208
- KPNA2: ExTRI2; PMID 17255955
- KRT1: ExTRI2, SIGNOR (0 up, 4 down); PMID 16258965, 2450142
- KRT10: ExTRI2 (1 up, 1 down); PMID 37834173, 33621359
- KRT13: ExTRI2 (0 up, 2 down); PMID 29326042
- KRT15: ExTRI2 (0 up, 2 down); PMID 10623468, 29326042
- KRT18: ExTRI2 (4 up, 9 down); PMID 25867402, 33664812, 25301732, 19759179, 34707703, 22006851, 21555371, 29735435 and 4 more
- KRT19: ExTRI2 (5 up, 9 down); PMID 28736185, 27706677, 21086000, 27604426, 16651617, 18055542, 20489148, 26343641 and 6 more
- KRT5: ExTRI2 (1 up, 1 down); PMID 25728352, 29326042
- KRT8: ExTRI2 (1 up, 1 down); PMID 18243805, 33167758, 29207055
- LAG3: ExTRI2 (0 up, 2 down); PMID 35222421, 24139237
- LALBA: ExTRI2; PMID 8156105
- LAMP1: ExTRI2 (1 up, 4 down); PMID 29713652, 31145286, 33583640, 34856757, 30444930
- LATS2: ExTRI2; PMID 27030211
- LBP (lipopolysaccharide binding protein): ExTRI2 (0 up, 4 down); PMID 15114678
- LCAT: ExTRI2 (1 up, 4 down); PMID 7734442, 9074647
- LCK: ExTRI2 (1 up, 2 down); PMID 11236902
- LCN2: ExTRI2 (2 up, 3 down); PMID 34601488, 24912749, 12573252, 27385438, 23696034
- LEFTY2: ExTRI2 (1 up, 2 down); PMID 10678167, 32745796, 10349618, 9230066, 32614127, 34964803
- LEMD3: ExTRI2; PMID 28203683
- LEP: ExTRI2 (4 up, 9 down); PMID 11316732, 22087763, 10526261, 9545024, 16213747, 11886494, 25070832
- LGALS13: ExTRI2; PMID 37145144
- LGALS3 (galectin 3): ExTRI2 (9 up, 9 down); PMID 26639428, 32516780, 27870162, 28826890, 26829035, 34271976, 36499646, 18401765 and 5 more
- LHB: ExTRI2; PMID 20149866
- LIFR: ExTRI2 (0 up, 2 down); PMID 24418171, 14603463
- LIN28A: ExTRI2 (1 up, 1 down); PMID 25354942, 33050985
- LINC00261: ExTRI2 (0 up, 3 down); PMID 35123494, 30597925
- LINC00707: ExTRI2 (1 up, 2 down); PMID 37784093
- LINC00886: ExTRI2; PMID 35616822
- LINC01133: ExTRI2; PMID 27443606
- LINC01186: ExTRI2; PMID 28119085
- LINC01194: ExTRI2; PMID 10375013
- LIPF: ExTRI2 (1 up, 1 down); PMID 11880276
- LIPG: ExTRI2 (1 up, 1 down); PMID 26522131, 31654716
- LLGL1: ExTRI2; PMID 37743653
- LMNA: ExTRI2; PMID 19144047
- LPA: ExTRI2 (1 up, 5 down); PMID 9633941, 7773572, 15910294
- LPIN1: ExTRI2 (0 up, 2 down); PMID 27345520
- LPL (lipoprotein lipase): ExTRI2, SIGNOR (3 up, 5 down); PMID 11742878, 15755745, 1537885, 27687241, 28986359, 22705205, 15845540
- LRP2: ExTRI2 (1 up, 7 down); PMID 31120873, 28705909, 28678521, 27602565
- LRRC25: ExTRI2; PMID 30340835
- LRRC26 (leucine rich repeat containing 26): ExTRI2 (1 up, 2 down); PMID 32039219, 26338706
- LSR: ExTRI2 (1 up, 1 down); PMID 36961882, 31650247
- LTA: ExTRI2 (1 up, 1 down); PMID 7732782, 7598941
- LUM: ExTRI2 (7 up, 10 down); PMID 27126993, 22025571, 15336555, 27693693, 36705297, 19324862, 36674976, 14996436 and 7 more
- LYN: ExTRI2; PMID 7594607
- LYVE1 (lymphatic vessel endothelial hyaluronan receptor 1): ExTRI2 (1 up, 2 down); PMID 18706884, 7679946, 18310502
- MAGI2: ExTRI2 (1 up, 2 down); PMID 24258346, 27019625, 34671217
- MALT1 (MALT1 paracaspase): ExTRI2 (1 up, 3 down); PMID 36708753, 1467364
- MAP1LC3B: ExTRI2 (1 up, 1 down); PMID 32189173, 36267283
- MAP3K11: ExTRI2 (1 up, 1 down); PMID 32867783, 15069087, 29072702
- MARCKS: ExTRI2 (1 up, 1 down); PMID 1335598
- MARCKSL1: ExTRI2; PMID 3488314, 14603463
- MARCO: ExTRI2; PMID 14603463
- MARVELD3: ExTRI2 (0 up, 2 down); PMID 36924014, 34338154
- MAS1: ExTRI2 (1 up, 2 down); PMID 25809912
- MAT1A: ExTRI2; PMID 12029623
- MATN2: ExTRI2 (4 up, 1 down); PMID 27105914, 24895400
- MC2R: ExTRI2 (0 up, 2 down); PMID 2557331, 7962271, 7895901
- MCL1: ExTRI2 (1 up, 1 down); PMID 33976105, 16242776
- MECOM (MDS1 and EVI1 complex locus): ExTRI2; PMID 30013666, 11511096
- MED12: ExTRI2; PMID 35456498
- MEF2D: ExTRI2 (1 up, 1 down); PMID 14739161, 31031620
- MEFV: ExTRI2; PMID 10807793
- MEG3: ExTRI2 (3 up, 3 down); PMID 34738631, 25201080, 31099432, 30095214, 27852821
- MELK: ExTRI2; PMID 28588728
- MEN1: ExTRI2 (2 up, 1 down); PMID 21740816, 19464283
- MEOX2: ExTRI2 (1 up, 2 down); PMID 19383287, 27049288, 25445500, 24155330
- METRNL: ExTRI2; PMID 30464051
- MFN2: ExTRI2 (1 up, 2 down); PMID 31178957, 36781680
- MGAT3: ExTRI2 (3 up, 4 down); PMID 22451656, 28245423, 33649791
- MGAT4A: ExTRI2; PMID 26589799
- MIA: ExTRI2 (0 up, 2 down); PMID 11518283
- MICA: ExTRI2 (2 up, 5 down); PMID 30127876, 30723271, 15492287, 16891318, 26311146
- MIR106B: ExTRI2 (3 up, 1 down); PMID 24292682, 26617763
- MIR122: ExTRI2 (1 up, 3 down); PMID 37566034, 25909171, 27468194, 31710120, 33607460, 35338010, 30601836
- MIR1225: ExTRI2 (0 up, 3 down); PMID 35303413, 35173832, 37694140, 29858088
- MIR127: ExTRI2 (0 up, 2 down); PMID 23762330
- MIR1275: ExTRI2; PMID 34326372
- MIR128-2 (microRNA 128-2): ExTRI2; PMID 23019226
- MIR1295A: ExTRI2; PMID 25961171
- MIR130B: ExTRI2 (1 up, 1 down); PMID 26873488, 25547017
- MIR133B: ExTRI2 (1 up, 3 down); PMID 24065814, 33691785, 30125566, 30006541
- MIR136: ExTRI2; PMID 25654102
- MIR140: ExTRI2 (1 up, 4 down); PMID 24257415, 29999195, 27895151, 20071455, 30988156, 23967091
- MIR149: ExTRI2; PMID 33284571
- MIR150: ExTRI2 (1 up, 3 down); PMID 23604143, 28702135, 23723424, 29164577, 37822112
- MIR152: ExTRI2 (0 up, 5 down); PMID 29620271, 26627200, 28285987, 28098901
- MIR17HG: ExTRI2 (1 up, 1 down); PMID 34831059, 20639536
- MIR184: ExTRI2 (0 up, 2 down); PMID 31874165
- MIR185: ExTRI2 (1 up, 1 down); PMID 29499960, 27769060
- MIR187: ExTRI2; PMID 26820227
- MIR193B: ExTRI2; PMID 23372348
- MIR196A1 (microRNA 196a-1): ExTRI2 (0 up, 3 down); PMID 22832484, 22379029
- MIR200A: ExTRI2 (0 up, 3 down); PMID 33122398, 24190575, 18698484, 28281184
- MIR200B: ExTRI2 (9 up, 9 down); PMID 24190575, 26500110, 24667864, 30119180, 25017509, 29303912, 30512998, 22766682 and 7 more
- MIR200C (microRNA 200c): ExTRI2 (3 up, 8 down); PMID 31226520, 29302045, 24365599, 23788640, 22766682, 24615544, 25986864, 27693631 and 2 more
- MIR203A: ExTRI2 (1 up, 3 down); PMID 23447531, 29039564, 31488543
- MIR204: ExTRI2 (0 up, 3 down); PMID 28377507
- MIR2053: ExTRI2; PMID 34880957, 31558707
- MIR206: ExTRI2 (0 up, 5 down); PMID 30195792, 28328152, 21324893, 29483552
- MIR211: ExTRI2; PMID 31337739
- MIR217: ExTRI2 (1 up, 2 down); PMID 30212709, 19543271, 25172416
- MIR222: ExTRI2 (1 up, 1 down); PMID 33312752, 33657395, 31966478
- MIR26A1: ExTRI2 (2 up, 5 down); PMID 24594795, 31921861, 26063197, 32955094, 33486986, 33959794, 29952219
- MIR26B: ExTRI2; PMID 25395673
- MIR27B: ExTRI2 (1 up, 2 down); PMID 26311239, 21844895, 24633904
- MIR29A: ExTRI2 (3 up, 23 down); PMID 26441331, 23789939, 25550793, 23426367, 31921893, 20201077, 22095944, 26410313 and 13 more
- MIR301B: ExTRI2 (2 up, 3 down); PMID 31781203, 25204661, 26255201, 23868745
- MIR30A (microRNA 30a): ExTRI2 (0 up, 3 down); PMID 29079415, 27875077, 28285987, 28766848, 35058790
- MIR30B: ExTRI2 (1 up, 2 down); PMID 34666067, 26501435, 24309499
- MIR30C1: ExTRI2 (0 up, 2 down); PMID 27874055, 35179216, 26501435, 26120970
- MIR30D (microRNA 30d): ExTRI2 (2 up, 7 down); PMID 26432290, 26501435, 27141829
- MIR30E: ExTRI2; PMID 29662654, 31697999
- MIR326: ExTRI2; PMID 32118359
- MIR328: ExTRI2; PMID 29079415, 30160133
- MIR34C: ExTRI2 (0 up, 2 down); PMID 32586280
- MIR370: ExTRI2; PMID 25686745
- MIR378A: ExTRI2 (0 up, 2 down); PMID 27855367
- MIR422A: ExTRI2 (0 up, 4 down); PMID 33107637
- MIR429: ExTRI2 (0 up, 2 down); PMID 31322209, 18698484
- MIR454: ExTRI2; PMID 24685242
- MIR489: ExTRI2; PMID 27506999
- MIR499A: ExTRI2; PMID 31138318
- MIR519B: ExTRI2; PMID 28423042
- MIR543: ExTRI2 (0 up, 2 down); PMID 36521318, 34257616
- MIR584: ExTRI2 (0 up, 3 down); PMID 23479725
- MIR590: ExTRI2; PMID 25163461
- MIR646: ExTRI2; PMID 28632723
- MIR765: ExTRI2; PMID 37518988
- MIR98: ExTRI2 (1 up, 1 down); PMID 28251559
- MIRLET7A1: ExTRI2; PMID 28536261
- MIRLET7C: ExTRI2 (2 up, 1 down); PMID 23520204
- MITF: ExTRI2 (1 up, 6 down); PMID 15147727, 22496449, 25363503, 23250956, 33039241
- MLC1: ExTRI2 (4 up, 1 down); PMID 11741826, 3498791
- MME: ExTRI2 (1 up, 2 down); PMID 9227412, 8325937, 10971326
- MMP1: ExTRI2 (44 up, 63 down); PMID 12679326, 31054955, 31215762, 8631909, 21042785, 10684971, 16095497, 8632135 and 95 more
- MMP12: ExTRI2 (7 up, 11 down); PMID 33683760, 10825169, 17209037, 26699655, 24043489, 12237887, 27329669, 19201776 and 11 more
- MMP21: ExTRI2 (2 up, 1 down); PMID 14691307, 16984259
- MMP28: ExTRI2 (1 up, 2 down); PMID 9822259, 10720953, 24656930
- MMP7: ExTRI2 (6 up, 9 down); PMID 21832980, 23583181, 24415879, 26316584, 28337662, 17554258, 7638197, 35052866 and 9 more
- MMP8 (matrix metallopeptidase 8): ExTRI2 (2 up, 5 down); PMID 10690664, 12081207, 26872724, 30686120, 28772283, 10211886
- MPZ: ExTRI2; PMID 7536747
- MS4A1: ExTRI2 (2 up, 3 down); PMID 8806460, 22665052, 2046332, 8040614, 1373168
- MSH2: ExTRI2 (2 up, 4 down); PMID 21047769, 25103497, 23372687
- MST1: ExTRI2 (0 up, 3 down); PMID 28802229, 37698291, 15856015
- MST1R: ExTRI2 (0 up, 2 down); PMID 18310076
- MT2A: ExTRI2 (0 up, 2 down); PMID 20812968, 30626739
- MUC16: ExTRI2; PMID 2112423
- MUC4: ExTRI2 (8 up, 7 down); PMID 15184872, 19388004, 20054827, 12668667, 34432779, 10938282, 18024835, 11547901 and 2 more
- MXD3: ExTRI2; PMID 28635301
- MYBL2: ExTRI2 (2 up, 3 down); PMID 7986745, 35798734, 1376749, 9989795
- MYC: ExTRI2 (69 up, 188 down); PMID 26235880, 2273056, 1633111, 19684017, 20516082, 27897224, 12591729, 33243628 and 178 more
- MYCN: ExTRI2 (2 up, 12 down); PMID 7523056, 7555731, 11420421, 12438307, 16931907, 30936073, 8983080, 30321496
- MYD88: ExTRI2 (0 up, 2 down); PMID 15623538
- MYF5 (myogenic factor 5): ExTRI2 (2 up, 2 down); PMID 14609524, 25496134, 2042960, 20200949
- MYH10: ExTRI2 (2 up, 2 down); PMID 16257837, 10737564, 22025714
- MYH14 (myosin heavy chain 14): ExTRI2 (2 up, 2 down); PMID 20471380, 12974945, 20219075, 31113982
- MYH6 (myosin heavy chain 6): ExTRI2; PMID 7641324
- MYOD1: ExTRI2 (2 up, 9 down); PMID 15056073, 2797000, 27144672, 7798324, 2042960, 31941005, 11073979, 32398787 and 3 more
- MYOG: ExTRI2 (4 up, 14 down); PMID 11071883, 2162338, 20471380, 15044954, 1317849, 30018850, 1649037, 14739161 and 6 more
- NAGA: ExTRI2; PMID 37360572
- NAMPT: ExTRI2 (0 up, 2 down); PMID 33447060, 34752167, 32142369
- NANOS3: ExTRI2; PMID 19769530
- NBL1: ExTRI2; PMID 17914181
- NCF1: ExTRI2 (3 up, 1 down); PMID 19292057, 18566433
- NCOA1: ExTRI2; PMID 36196456
- NCR1 (natural cytotoxicity triggering receptor 1): ExTRI2 (1 up, 2 down); PMID 30255106, 31137960, 28184445
- NCR2: ExTRI2; PMID 35216502, 27765926
- NCR3: ExTRI2 (1 up, 10 down); PMID 29392336, 30255106, 15330252, 12646700, 35350785, 35216502, 27756784, 23576682 and 1 more
- NDRG2: ExTRI2 (1 up, 2 down); PMID 24492480, 28646304, 33329740
- NDUFB8: ExTRI2; PMID 28860994
- NEBL: ExTRI2; PMID 30945341
- NECTIN1: ExTRI2; PMID 28408209
- NECTIN2: ExTRI2 (1 up, 1 down); PMID 29926278, 30908480
- NEDD4L: ExTRI2 (2 up, 3 down); PMID 26581907, 35654123, 28986222, 36257596
- NF2: ExTRI2; PMID 19289088
- NFE2: ExTRI2; PMID 32413404
- NFE2L2: ExTRI2 (16 up, 14 down); PMID 25421510, 34763128, 33955515, 19674192, 26869523, 26904167, 32020664, 32980322 and 18 more
- NFIB: ExTRI2; PMID 31316543
- NFIC: ExTRI2 (2 up, 2 down); PMID 25302926, 19888897, 25293436, 34637578
- NFKB1: ExTRI2 (1 up, 1 down); PMID 21189258, 12189134
- NFKBIA: ExTRI2 (6 up, 6 down); PMID 14600158, 19237504, 10388535, 8758892, 9918798, 15610243, 33346025, 9850732 and 3 more
- NFYC: ExTRI2; PMID 25204661
- NGFR: ExTRI2 (0 up, 5 down); PMID 7693590, 7536747, 11906205
- NHERF1: ExTRI2; PMID 28739734
- NKX2-1: ExTRI2 (4 up, 6 down); PMID 15264213, 23657814, 21071980, 16997883, 23562608, 10777703, 28837064
- NLE1: ExTRI2 (0 up, 2 down); PMID 36219392
- NMB: ExTRI2; PMID 23428580
- NOLC1: ExTRI2 (1 up, 1 down); PMID 28133777, 15735717, 9610389
- NORAD: ExTRI2; PMID 33857357
- NOS2: ExTRI2 (45 up, 116 down); PMID 16283110, 7528993, 23764028, 7533786, 16921522, 8834102, 20607716, 7514175 and 92 more
- NOTCH2: ExTRI2 (4 up, 4 down); PMID 34396798, 22330721, 12531696, 29101337, 34296965, 17044085
- NOTCH4: ExTRI2 (1 up, 1 down); PMID 34763128, 18802018
- NOX5: ExTRI2 (1 up, 1 down); PMID 30036633, 33202904
- NPHS1: ExTRI2 (0 up, 13 down); PMID 22203053, 18202193, 32451085, 28214865, 34015468, 28719898, 27273361, 29315280 and 3 more
- NPM1: ExTRI2; PMID 1697568
- NPNT: ExTRI2 (1 up, 13 down); PMID 17977532, 19944102, 35011710, 22842459, 20452350, 29744297, 28513838, 27374296
- NPR1: ExTRI2 (1 up, 5 down); PMID 26934489, 7911451, 8690708, 16973826
- NPR2: ExTRI2 (1 up, 3 down); PMID 7911451, 10230865, 8690708, 7908295, 16973826
- NPY4R: ExTRI2; PMID 7926001
- NQO1: ExTRI2 (2 up, 2 down); PMID 29362432, 31909204, 29946261, 23056222
- NR1H4: ExTRI2; PMID 33029504
- NR1I3: ExTRI2; PMID 33974997
- NR2E3: ExTRI2; PMID 26456050
- NR2F2: ExTRI2 (0 up, 2 down); PMID 25129343, 22287283
- NR4A1: ExTRI2 (4 up, 3 down); PMID 34109683, 37161357, 28674186, 25581517, 36192599, 25140527, 28635301, 15604209
- NR5A1: ExTRI2 (1 up, 8 down); PMID 28250236, 16353668, 36857632, 24832596, 25057110
- NR5A2: ExTRI2 (1 up, 5 down); PMID 28250236, 36857632, 25057110
- NRP1: ExTRI2 (1 up, 1 down); PMID 22966001, 31956372, 19736548, 35075279, 18436584
- NTF3: ExTRI2 (0 up, 3 down); PMID 10521580, 30788915, 8050368
- NTRK3: ExTRI2; PMID 25613376
- NUDT21: ExTRI2 (0 up, 3 down); PMID 31488543
- NUP62: ExTRI2 (1 up, 2 down); PMID 29505816, 31843528, 37580529, 33251198
- OCLN (occludin): ExTRI2 (10 up, 13 down); PMID 28142299, 23460857, 15056293, 22761434, 21795534, 33552273, 24768095, 29722942 and 25 more
- ONECUT1: ExTRI2; PMID 24022481
- OPA3: ExTRI2 (1 up, 2 down); PMID 23658835
- OSMR: ExTRI2; PMID 24418171
- OSR2: ExTRI2 (0 up, 2 down); PMID 22542937
- OTUD7B (OTU deubiquitinase 7B): ExTRI2; PMID 35523269, 24501422
- OVOL1: ExTRI2; PMID 24927181, 18268325, 17311813
- OXT: ExTRI2; PMID 34749758
- OXTR: ExTRI2; PMID 11754214, 34749758
- P2RX7: ExTRI2 (2 up, 3 down); PMID 20670615, 32566102, 25276050, 29397411
- P2RY1 (purinergic receptor P2Y1): ExTRI2; PMID 33679406, 20681951
- P4HB: ExTRI2; PMID 2085467, 35165517, 7704334
- PA2G4: ExTRI2; PMID 21085677
- PAQR5: ExTRI2 (0 up, 3 down); PMID 35127538
- PARD3: ExTRI2 (0 up, 4 down); PMID 20966078, 18070611
- PAX2: ExTRI2 (1 up, 8 down); PMID 9259183, 29928489, 11073823, 29100356, 11274636
- PAX3: ExTRI2 (0 up, 5 down); PMID 19026785, 19081068, 23250956
- PAX6 (paired box 6): ExTRI2, SIGNOR (1 up, 5 down); PMID 17251190, 19421408, 22539874
- PAX8 (paired box 8): ExTRI2 (0 up, 6 down); PMID 14623893, 11145590, 17495424
- PCBP1: ExTRI2; PMID 22025714, 32440711
- PCK1: ExTRI2 (2 up, 1 down); PMID 8019491, 10425225
- PCK2: ExTRI2; PMID 1710231
- PDCD1: ExTRI2 (3 up, 3 down); PMID 25363526, 15237111, 28526759, 24139237, 24681107, 35222421
- PDCD6IP: ExTRI2; PMID 34777698
- PDE6D: ExTRI2 (1 up, 1 down); PMID 30901922, 20979602
- PEG10: ExTRI2 (1 up, 3 down); PMID 28004118, 30094509, 29044189
- PGK1: ExTRI2; PMID 31611300
- PGR: ExTRI2 (0 up, 10 down); PMID 18032694, 37531067, 34144151
- PHACTR1: ExTRI2 (2 up, 1 down); PMID 23479725
- PHB1: ExTRI2 (1 up, 2 down); PMID 16951178, 17043753, 19725029, 28427435, 17825142
- PIAS1 (protein inhibitor of activated STAT 1): ExTRI2 (1 up, 1 down); PMID 21103059, 18927467
- PIEZO2: ExTRI2; PMID 36149769
- PIGR: ExTRI2 (2 up, 7 down); PMID 20706611, 25078120, 34186073, 30970352, 28843478, 29652177, 31404540, 21554181 and 1 more
- PIK3CG: ExTRI2 (1 up, 1 down); PMID 31522336, 31719171
- PIK3R3: ExTRI2 (0 up, 3 down); PMID 25371235
- PIM1: ExTRI2; PMID 16108820
- PIM2: ExTRI2 (1 up, 1 down); PMID 24787487, 16108820
- PINK1: ExTRI2 (3 up, 1 down); PMID 25785991, 26059457
- PIP: ExTRI2 (1 up, 1 down); PMID 25405607, 20977504
- PISD: ExTRI2 (0 up, 2 down); PMID 35400823
- PKNOX1: ExTRI2 (0 up, 3 down); PMID 34327205
- PLA2G10: ExTRI2 (0 up, 2 down); PMID 17592175, 9622592
- PLA2G2A: ExTRI2 (0 up, 2 down); PMID 17325654, 15192102
- PLA2G4A: ExTRI2 (5 up, 6 down); PMID 9275050, 27702653, 9314599, 8874384, 10651950, 15294900, 8898920
- PLA2G7: ExTRI2 (1 up, 2 down); PMID 30066887, 9433916
- PLAT: ExTRI2 (5 up, 10 down); PMID 10436120, 9208283, 14967413, 18204848, 12147618, 11129059, 10608012, 19258148 and 9 more
- PLCG1: ExTRI2; PMID 9252243
- PLCG2: ExTRI2 (1 up, 1 down); PMID 25329696, 28381667
- PLG: ExTRI2 (11 up, 9 down); PMID 10729302, 7622580, 37712947, 7757334, 15452360, 24252651, 20693403, 9048336 and 12 more
- PLIN1: ExTRI2; PMID 31430950
- PLIN5: ExTRI2; PMID 37108378
- PLOD3: ExTRI2; PMID 19231972, 32190155
- PLS3: ExTRI2; PMID 14567899
- PMEL: ExTRI2; PMID 10841034
- PNPO: ExTRI2 (1 up, 2 down); PMID 29238081
- POMC: ExTRI2 (2 up, 2 down); PMID 11517185, 10816659, 10816660, 9357452, 23218956
- PON1: ExTRI2; PMID 28433363
- POU3F1: ExTRI2 (1 up, 1 down); PMID 11906205, 14980385
- PPARA: ExTRI2 (1 up, 2 down); PMID 31243135, 17098824, 15470497, 37811696
- PPARD: ExTRI2 (0 up, 3 down); PMID 23598720, 15708854, 17069008, 15470497
- PPARG: ExTRI2, GOA (20 up, 58 down); PMID 28467929, 28100650, 22095985, 12457461, 31249661, 21926264, 29568896, 17056601 and 43 more
- PPM1A: ExTRI2 (5 up, 8 down); PMID 16571110, 31909517, 24901250, 27195906, 27121309, 23988089, 34558633, 36069235 and 2 more
- PPM1H: ExTRI2; PMID 27599670
- PPP1R16B: ExTRI2 (0 up, 7 down); PMID 12055102, 34181349, 27709267
- PPP1R3G (protein phosphatase 1 regulatory subunit 3G): GOA; PMID 28467929
- PRDM1: ExTRI2 (4 up, 7 down); PMID 25347474, 23054396, 31467373, 28668474, 31308016, 28052118, 27731422, 36254891 and 3 more
- PRDM16: ExTRI2 (0 up, 2 down); PMID 27642787, 38028801, 32848826
- PRDX1: ExTRI2 (3 up, 2 down); PMID 10385647, 16677601, 33491741
- PRDX5: ExTRI2 (1 up, 1 down); PMID 31217524, 26872211
- PRDX6: ExTRI2 (1 up, 3 down); PMID 16321424, 16360653, 19553668
- PRF1: ExTRI2 (0 up, 5 down); PMID 1827481
- PRG2: ExTRI2 (0 up, 2 down); PMID 12817760
- PRKCE (protein kinase C epsilon): ExTRI2 (0 up, 2 down); PMID 30923343, 31648598
- PRKG1: ExTRI2 (1 up, 2 down); PMID 20023176
- PRL: ExTRI2 (12 up, 57 down); PMID 9832458, 31081931, 9048586, 10320562, 12114683, 10595400, 1779973, 32302971 and 25 more
- PROS1: ExTRI2 (1 up, 1 down); PMID 1324161, 7628537
- PROX1: ExTRI2 (0 up, 2 down); PMID 28779082, 18310502
- PRSS8: ExTRI2 (0 up, 5 down); PMID 15610243, 20535627
- PSD4: ExTRI2; PMID 25115298
- PSIP1: ExTRI2 (0 up, 4 down); PMID 12649267
- PSME3 (proteasome activator subunit 3): ExTRI2; PMID 24157709
